Pathway figure: LPS-TLR4 MAPK pathway stimulated by 1% ECVE treatment of LPS-matured MoDCs
Paper: Electronic cigarette vapour moderately stimulates pro-inflammatory signalling pathways and interleukin-6 production by human monocyte-derived dendritic cells. I-Ling Chen, et al. Arch Toxicol. 2020;94(6):2097-2112. PMC7303083, F7
Possible Homo sapiens genes, matched automatically to the figure's text: HMGB1, MYD88, IRAK4, IRAK1, IRAK2, TRAF6, TAB2, TAB3, SOD1

Caption: Schematic representation of the LPS-TLR4 MAPK pathway stimulated by 1% ECVE treatment of LPS-matured MoDCs. (Based on data presented in Fig. ). Molecules that were found to be upregulated by 1% ECVE treatment are shown in red. Molecules that were unchanged or down-regulated by 1% ECVE treatment are shown in blue. Molecules that were not investigated in this study are shown in grey (color figure online)
